Left side:
- (1S)-1,7-diacetoxy-luvungin A: CHEBI:231479; formula C36H52O10, charge 0; SMILES CC(=O)O[C@@H]1O[C@@H]([C@@H]2OC2(C)C)C[C@H]1[C@@H]1CC=C2[C@]3(C)[C@H](OC(C)=O)C[C@H]4C(C)(C)OC(=O)C[C@H](OC(C)=O)[C@]4(C)[C@H]3CC[C@]21C
- AH2 [hydrogen donor]: CHEBI:17499; formula H2R, charge 0; SMILES [H]*[H]
- H2O [water]: CHEBI:15377; formula H2O, charge 0; SMILES O
Right side:
- (1R,2R,3S,8R,10R,11R,15S,16S)-3-(acetyloxy)-15-[(4R)-4-[(2S)-3,3-dimethyloxiran-2-yl]-1,4-dihydroxybutan-2-yl]-2,7,7,11,16-pentamethyl-5-oxo-6-oxatetracyclo[9.7.0.0(2,8).0(12,16)]octadec-12-en-10-yl acetate [(1R,2R,3S,8R,10R,11R,15S,16S)-3-(acetyloxy)-15-[(4R)-4-[(2S)-3,3-dimethyloxiran-2-yl]-1,4-dihydroxybutan-2-yl]-2,7,7,11,16-pentamethyl-5-oxo-6-oxatetracyclo[9.7.0.02,8.012,16]octadec-12-en-10-yl acetate]: CHEBI:231480; formula C34H52O9, charge 0; SMILES CC(=O)O[C@H]1CC(=O)OC(C)(C)[C@@H]2C[C@@H](OC(C)=O)[C@@]3(C)C4=CC[C@@H](C(CO)C[C@@H](O)[C@@H]5OC5(C)C)[C@]4(C)CC[C@@H]3[C@@]12C
- acetate: CHEBI:30089; formula C2H3O2, charge -1; SMILES CC(=O)[O-]
- A [hydrogen acceptor]: CHEBI:13193; formula R, charge 0; SMILES *
- H(+) [hydron]: CHEBI:15378; formula H, charge 1; SMILES [H+]
Reaction SMILES (left to right): [H][C@]12CC[C@]3(C)C(=CC[C@@]3([H])[C@@H]3C[C@H]([C@@H]4OC4(C)C)O[C@H]3OC(C)=O)[C@]1(C)[C@H](OC(C)=O)C[C@@]1([H])C(C)(C)OC(=O)C[C@H](OC(C)=O)[C@]21C.[H]*[H].[H]O[H]>>[H][C@]12CC[C@]3(C)C(=CC[C@@]3([H])C(CO)C[C@@H](O)[C@@H]3OC3(C)C)[C@]1(C)[C@H](OC(C)=O)C[C@@]1([H])C(C)(C)OC(=O)C[C@H](OC(C)=O)[C@]21C.CC(=O)[O-].*.[H+]
Status: approved, chemically balanced.

Enzymes curated in Swiss-Prot (1 proteins, 1 organisms):
- Citrus sinensis (Sweet orange) (Citrus aurantium var. sinensis): AKR, (1S)-1,7-diacetoxy-luvungin A aldo-keto reductase (P0DXG9; physiological direction left-to-right; experimental; PMID:36701471)

Literature: PMID:36701471

These participants make up RHEA:80339: (1S)-1,7-diacetoxy-luvungin A + AH2 + H2O = (1R,2R,3S,8R,10R,11R,15S,16S)-3-(acetyloxy)-15-[(4R)-4-[(2S)-3,3-dimethyloxiran-2-yl]-1,4-dihydroxybutan-2-yl]-2,7,7,11,16-pentamethyl-5-oxo-6-oxatetracyclo[9.7.0.0(2,8).0(12,16)]octadec-12-en-10-yl acetate + acetate + A + H(+)
